Automatic matches of the figure's words to Homo sapiens gene names (unchecked): EGF, DSG2, EGFR

Caption: a Dsg2 functions as a tumor suppressor through binding between the Dsg2 IL domain and cSrc SH2 domain. The EGFR-targeted therapy suppresses EGFR signaling pathway. b The loss of Dsg2 in GBC activates cSrc and promotes EGFR internalization, which induces resistance to EGFR-targeted therapy. c Combination therapy targeting both cSrc and EGFR is a promising therapeutic strategy for GBC patients with Dsg2 loss.
Paper: Loss of desmoglein-2 promotes gallbladder carcinoma progression and resistance to EGFR-targeted therapy through Src kinase activation. Sang-Hyun Lee, et al. Cell Death Differ. 2021 Mar;28(3):968-984. PMC7937683, F8
Pathway figure: Loss of desmoglein-2 promotes gallbladder carcinoma progression and resistance to EGFR-targeted therapy through Src kinase activation
